Biosynthesis of tomaymycin in Streptomyces achromogenes

Organism: Streptomyces achromogenes (NCBI taxon 67255)
Biosynthetic class: NRPS, Type I
Locus: FJ768957.1
Annotation: completeness unknown, quality questionable.

Compounds
- tomaymycin: C16H20N2O4, 304.1423 Da; SMILES COC1NC2=C(C=C(OC)C(O)=C2)C(=O)N2CC(CC12)=CC; bioactivity: antibacterial, antifungal, antiviral, cytotoxic; database ids npatlas:NPA05351, pubchem:6436800

Genes, in cluster order
- tomA (ACN39014.1; 634 aa, + strand): putative nonribosomal peptide synthetase TomA. predicted role: biosynthetic; domain order AMP-binding - ACP
- tomB (ACN39015.1; 1542 aa, + strand): putative nonribosomal peptide synthetase TomB. predicted role: biosynthetic; domain order Condensation_LCL - AMP-binding - PCP - TD
- tomC (ACN39016.1; 406 aa, + strand): putative 3-deoxy-D-arabinose-heptulosonic-7-phosphate synthase
- tomD (ACN39017.1; 677 aa, + strand): putative phenazine biosynthesis protein PhzE. predicted role: biosynthetic, additional
- tomE (ACN39018.1; 206 aa, + strand): putative phenol-2-monoxygenase reductase component. predicted role: biosynthetic, additional
- tomF (ACN39019.1; 533 aa, + strand): putative phenol-2-monoxygenase oxygenase component
- tomG (ACN39020.1; 234 aa, - strand): putative O-methyltransferase. predicted role: biosynthetic, additional; domains Methyltransf_3, PCMT
- tomH (ACN39021.1; 145 aa, + strand): putative L-DOPA-2,3-dioxygenase
- tomI (ACN39022.1; 318 aa, + strand): putative tyrosine hydroxylase
- tomJ (ACN39023.1; 319 aa, + strand): putative F-420 dependent reductase. predicted role: biosynthetic, additional
- tomK (ACN39024.1; 287 aa, + strand): TomK
- tomL (ACN39025.1; 577 aa, + strand): putative gamma-glutamyltransferase. predicted role: biosynthetic, additional
- tomM (ACN39026.1; 783 aa, + strand): putative UvrA-drug resistance pump. predicted role: transport
- tomN (ACN39027.1; 66 aa, + strand): putative tautomerase
- tomO (ACN39028.1; 394 aa, - strand): putative NADH-dependent flavin oxidoreductase. predicted role: biosynthetic, additional
- tomP (ACN39029.1; 637 aa, + strand): putative anthranilate synthase. predicted role: biosynthetic, additional
- tomQ (ACN39030.1; 482 aa, - strand): putative flavin-containing amine oxidase. predicted role: biosynthetic, additional; domains DAO

References: PMID 19270147